Pathway figure: Competitive shift of metabolic compounds involved in starch and lignin biosynthesis in the storage roots of different cultivars
Paper: Variations in carbon flux allocation among cassava (Manihot esculenta) cultivars arise from balanced competition between starch accumulation and structural component development. Min Li, et al. Commun Biol. 2026;9(NA). PMC12916840, F9

Caption: Heatmap indicates the 13C relative accumulation rate of metabolites in high-/low-starch cultivars. MeCOMT8 catalyzing the formation of ferulic acid from caffeic acid reinforces lignin biosynthetic pathway, increasing lignin precursor accumulation and lignin content in storage root. While the silencing of MeCOMT8 weakens lignin biosynthetic pathway and reduces lignin content, meanwhile, following the accumulation of starch content (red wireframe)
